3-(Ethylthio)alanine (cpd25636) in ModelSEED biochemistry

formula C5H11NO2S, charge 0, mass 149.0; SMILES CCSC[C@H]([NH3+])C(=O)[O-]; InChIKey ULXKXLZEOGLCRJ-BYPYZUCNSA-N

Synonyms: (2R)-2-azaniumyl-3-(ethylsulfanyl)propanoate; 3-(ethylthio)alanine zwitterion; 3-ethylthio-L-alanine zwitterion; S-ethyl-L-cysteine; S-ethylcysteine; Cysteine, S-ethyl-; S-Ethyl-L-cysteine; S-Ethylcysteine

MetaCyc CPD-9300; ChEBI 156145

Formed in:
- L-Cysteine + Bimethyl => 2 H+ + 3-(Ethylthio)alanine (rxn25232)
- O-Acetyl-L-serine + ethanethiol => Acetate + H+ + 3-(Ethylthio)alanine (rxn43196)
Consumed in:
- H2O + O2 + 3-(Ethylthio)alanine <=> H2O2 + 3-(ethylsulfinyl)-L-alanine (rxn25229)
- H2O + 3-(Ethylthio)alanine <=> NH3 + Pyruvate + ethanethiol (rxn40895, EC 4.4.1.13)
- 3-(Ethylthio)alanine <=> Dehydroalanine + ethanethiol (rxn46357)